9,10-dimethylanthracene
Homo sapiens, Comparative Toxicogenomics Database, MeSH C029126

Interactions in context:
- 9,10-dimethylanthracene inhibits the reaction [Metribolone results in increased activity of AR protein] (PMID 18324785)
